EC 1.2.1.9: glyceraldehyde-3-phosphate dehydrogenase (NADP+) (BRENDA) (part 2 of 4)

Protein in Saccharolobus solfataricus: gapN-3 (Q97U30), gapN-2 (Q97XA5), gapN-1 (Q97XS9) (gapN-2 (Q97XA5): isozyme Gap-N2; gapN-1 (Q97XS9): isozyme GapN-1) [Ettema 2007]; gapN-3 (Q97U30) [Ito 2014]
Natural substrates and products in Saccharolobus solfataricus: D-glyceraldehyde 3-phosphate + NADP+ + H2O => 3-phospho-D-glycerate + NADPH + 2 H+ (the non-phosphorylating glyceraldehyde-3-phosphate dehydrogenase is a key-enzyme of the semi-phosphorylative branch of the EntnerDoudoroff pathway) [Ettema 2007]
Substrates and products in Saccharolobus solfataricus: D-glyceraldehyde 3-phosphate + NAD+ + H2O => 3-phospho-D-glycerate + NADH + H+ (enzyme shows negligible activity with NAD+. The NAD+-dependent reaction shows no saturation at NAD+ concentrations up to 50 mM. The highest enzyme activity is observed at 50 mM NAD+ which is 7fold to 8fold lower than the Vmax observed using NADP+ as cofactor) [Ettema 2007]; D-glyceraldehyde 3-phosphate + NADP+ + H2O => 3-phospho-D-glycerate + NADPH + H+ [Ettema 2007]; D-glyceraldehyde-3-phosphate + NAD+ => D-3-phosphoglycerate + NADH + H+ (weak reaction) [Ettema 2007]; D-glyceraldehyde-3-phosphate + NADP+ => D-3-phosphoglycerate + NADPH + H+ [Ettema 2007]; DL-glyceraldehyde 3-phosphate + NAD+ + H2O => 3-phospho-DL-glycerate + NADH + H+ (NADP+ is much more efficient than NAD+) [Ettema 2007]; DL-glyceraldehyde 3-phosphate + NADP+ + H2O => 3-phospho-DL-glycerate + NADPH + H+ [Ettema 2007]; DL-glyceraldehyde 3-phosphate + NADP+ + H2O <=> 3-phospho-D-glycerate + NADPH + H+ [Ettema 2007]; the enzyme shows only negligible activity with NAD+ [Ettema 2007]; D-glyceraldehyde 3-phosphate + NADP+ + H2O -> 3-phospho-D-glycerate + NADPH + 2 H+ [Ito 2014]
Cofactors in Saccharolobus solfataricus: NAD+ (enzyme shows negligible activity with NAD+. The NAD+-dependent reaction of Sso-GAPN shows no saturation at NAD+ concentrations up to 50 mM. The highest enzyme activity is observed at 50 mM NAD+ which is 7fold to 8fold lower than the Vmax observed using NADP+ as cofactor) [Ettema 2007]; NAD+ (negligible activity with NAD+) [Ettema 2007]; NADP+ [Ettema 2007]; NADP+ (prefers NADP+ more than NAD+ as cofactor) [Ettema 2007]; NADP+ (the enzyme shows only negligible activity with NAD+ compared to the physiological cosubstrate NADP+) [Ettema 2007]
Activators (+) in Saccharolobus solfataricus: 6-O-phosphono-D-fructofuranose (minor stimulatory effect) [Ettema 2007]; AMP (minor stimulatory effect) [Ettema 2007]; D-fructose (minor stimulatory effect) [Ettema 2007]; D-glucose 1-phosphate (14fold activation at 0.1 mM D-glucose 1-phosphate) [Ettema 2007]; pyruvate (minor stimulatory effect) [Ettema 2007]; D-glucose 1-phosphate (activates. Activation follows an increase in maximum velocity rather than in affinity glyceraldehyde-3-phosphate) [Ito 2014]
Inhibitors (-) in Saccharolobus solfataricus: ATP (slight inhibition) [Ettema 2007]; galactonate (slight inhibition; slight inhibition (1.2 to 1.3fold); slight inhibition (1.2 to 1.3fold)) [Ettema 2007]; gluconate (slight inhibition) [Ettema 2007]; glyceraldehyde and ADP have no effect on GAPN activity; not inhibited by glyceraldehyde and ADP; not inhibited by glyceraldehyde and ADP [Ettema 2007]
KM in Saccharolobus solfataricus: 0.09 mM for NADP+ (70°C, pH 7) [Ettema 2007]; 0.09 mM for NADP+ (in 90 mM HEPES/KOH, 160 mM KCl, pH 7.0, at 70°C) [Ettema 2007]; 0.09 mM for NADP+ (in the absence or presence of D-glucose 1-phosphate) [Ettema 2007]; 0.501 mM for DL-glyceraldehyde 3-phosphate (in the presence of D-glucose 1-phosphate) [Ettema 2007]; 0.51 mM for DL-glyceraldehyde 3-phosphate (70°C, pH 7) [Ettema 2007]; 0.51 mM for D-Glyceraldehyde-3-phosphate (in 90 mM HEPES/KOH, 160 mM KCl, pH 7.0, at 70°C) [Ettema 2007]; 0.51 mM for DL-glyceraldehyde 3-phosphate (in the absence of D-glucose 1-phosphate) [Ettema 2007]; 17.4 mM for NAD+ (70°C, pH 7) [Ettema 2007]; 17.4 mM for NAD+ (in 90 mM HEPES/KOH, 160 mM KCl, pH 7.0, at 70°C) [Ettema 2007]; 17.4 mM for NAD+ (in the absence of D-glucose 1-phosphate) [Ettema 2007]; 21.1 mM for NAD+ (in the presence of D-glucose 1-phosphate) [Ettema 2007]
kcat in Saccharolobus solfataricus: 15 s-1 for D-glyceraldehyde 3-phosphate (pH 8.0, 60°C) [Ito 2014]
Specific activity in Saccharolobus solfataricus: the recombinant enzyme has a specific activity of 3.74 U/mg [Ettema 2007]
Variants in Saccharolobus solfataricus: in non-phosphorylating glyceraldehyde-3-phosphate dehydrogenase from Sulfolobus tokodaii, D-glucose 1-phosphate-induced activation follows an increase in affinity for glyceraldehyde-3-phosphate rather than an increase in maximum velocity, whereas in the enzyme from Sulfolobus solfataricus, D-glucose 1-phosphate-induced activation follows an increase in maximum velocity rather than in affinity for glyceraldehyde-3-phosphate. To explore the molecular basis of this difference 14 mutants and 2 chimeras are generated. The analyses of chimeric enzymes generated from regions of the Sulfolobus tokodaii enzyme and the Sulfolobus solfataricus enzyme indicates that a 57-residue module located in the subunit interface is involved in their allosteric behavior [Ito 2014]
Subunits in Saccharolobus solfataricus: x * 57000, SDS-PAGE [Ettema 2007]; homotetramer (4 * 57000, SDS-PAGE) [Ettema 2007, Ito 2014]
Molecular weight in Saccharolobus solfataricus: 56930 Da (subunit, calculated from amino acid sequence) [Ettema 2007]; 57000 Da (subunit, SDS-PAGE) [Ettema 2007]; 57000 Da (x * 57000, SDS-PAGE) [Ettema 2007]; 57000 Da (4 * 57000, SDS-PAGE) [Ettema 2007, Ito 2014]; 189000 Da [Ettema 2007]; 189000 Da (native enzyme) [Ettema 2007]; 230000 Da (gel filtration) [Ito 2014]
pH optimum in Saccharolobus solfataricus: 8 (assay at) [Ito 2014]
Temperature optimum in Saccharolobus solfataricus: 60 °C (assay at) [Ito 2014]
Cloning in Saccharolobus solfataricus: cloned and expressed in BL21 (DE3) CodonPlus using the pET expression vector system [Ettema 2007]; expressed in Escherichia coli BL21(DE3) cells [Ettema 2007]; expressed in Escherichia coli BL21(DE3) CodonPlus cells [Ettema 2007]; expression in Escherichia coli [Ito 2014]
Purification in Saccharolobus solfataricus: heat precipitation and Superdex 200 gel filtration [Ettema 2007]; Superdex 200 gel filtration [Ettema 2007]
Names used in Saccharolobus solfataricus: GAP dehydrogenase [Ettema 2007]; GAPN [Ettema 2007, Ito 2014]; non-phosphorylating glyceraldehyde-3-phosphate dehydrogenase [Ettema 2007, Ito 2014]; non-phosphorylating glyceraldehyde-3-phosphate dehydrogenase GAPN [Ettema 2007]; SSO3194 (locus name) [Ito 2014]

Protein in Chlamydomonas reinhardtii: studied in [Iglesias 1987, Lebreton 2006, Erales 2011, Avilan 2012]
Natural substrates and products in Chlamydomonas reinhardtii: D-glyceraldehyde-3-phosphate + NADP+ -> D-3-phosphoglycerate + NADPH [Iglesias 1987]; 3-phospho-D-glyceroyl phosphate + NADPH + H+ -> D-glyceraldehyde 3-phosphate + phosphate + NADP+ [Lebreton 2006]; D-glyceraldehyde 3-phosphate + NADP+ + H2O -> 3-phospho-D-glycerate + NADPH + H+ [Erales 2011, Avilan 2012]
Cofactors in Chlamydomonas reinhardtii: NADP+ [Iglesias 1987, Erales 2011, Avilan 2012]; NADPH [Lebreton 2006]
Activators (+) in Chlamydomonas reinhardtii: NADP+ (there is a small increase of enzyme activity with NADP+ at concentrations higher than 0.5 mM) [Avilan 2012]
Inhibitors (-) in Chlamydomonas reinhardtii: 3-phosphohydroxypyruvate [Iglesias 1987]; D-3-phosphoglycerate (competitive) [Iglesias 1987]; D-erythrose 4-phosphate [Iglesias 1987]; iodoacetamide [Iglesias 1987]; L-Glyceraldehyde 3-phosphate [Iglesias 1987]; NADPH [Iglesias 1987]; chloroplast protein CP12 (the chloroplast protein CP12 behaves as a negative regulator of GAPDH activity) [Lebreton 2006]; CP-12 protein [Erales 2011]
KM in Chlamydomonas reinhardtii: 0.0098 mM for NADP+ [Iglesias 1987]; 0.051 mM for D-glyceraldehyde 3-phosphate [Iglesias 1987]; 0.028 mM for NADPH (wild type enzyme, pH and temperature not specified in the publication) [Erales 2011]; 0.028 mM for NADPH (mutant enzyme S195A, pH and temperature not specified in the publication) [Erales 2011]; 0.202 mM for NADPH (mutant enzyme R82D, pH and temperature not specified in the publication) [Erales 2011]; 0.3 mM for NADPH (mutant enzyme R82A, pH and temperature not specified in the publication) [Erales 2011]
kcat in Chlamydomonas reinhardtii: catalytic rate constant 238 s-1, control [Lebreton 2006]; catalytic rate constant 289 s-1, 3 microM 3-phospho-D-glyceroyl phosphate, NADPH-dependent activity of GAPDH in the GAPDH/CP12 complex [Lebreton 2006]; catalytic rate constant 316 s-1, 160 microM 3-phospho-D-glyceroyl phosphate, NADPH-dependent activity of GAPDH in the GAPDH/CP12 complex [Lebreton 2006]; catalytic rate constant 330 s-1, 10 microM thioredoxin, NADPH-dependent activity of GAPDH in the GAPDH/CP12 complex [Lebreton 2006]; catalytic rate constant 390 s-1, 10 microM thioredoxin, 3 microM 3-phospho-D-glyceroyl phosphate, NADPH-dependent activity of GAPDH in the GAPDH/CP12 complex [Lebreton 2006]; catalytic rate constant 462 s-1, 10 microM thioredoxin, 160 microM 3-phospho-D-glyceroyl phosphate, NADPH-dependent activity of GAPDH in the GAPDH/CP12 complex [Lebreton 2006]
Specific activity in Chlamydomonas reinhardtii: 8 µmol/min/mg [Iglesias 1987]
Expression in Chlamydomonas reinhardtii: down-regulated (the enzyme is down-regulated in the dark) [Avilan 2012]
Localisation in Chlamydomonas reinhardtii: chloroplast [Lebreton 2006]
Variants in Chlamydomonas reinhardtii: R190A (the catalytic constant, kcat, of the mutant in the presence of NADH decreases 10fold while the Km for NADH decreases 12fold. The mutant shows no activity with NADPH) [Erales 2011]; R82A (the mutation leads to a 10fold increase in the Km for NADPH but does not affect the kinetics of NADH) [Erales 2011]; R82D (the mutation leads to a 10fold increase in the Km for NADPH but does not affect the kinetics of NADH) [Erales 2011]; S195A (the mutation has no effect on the affinity of the enzyme for NADPH and its affinity for NADH and for BPGA in the presence of NADH is reduced) [Erales 2011]
Subunits in Chlamydomonas reinhardtii: tetramer (4 * 50000-53000, SDS-PAGE) [Iglesias 1987]
Molecular weight in Chlamydomonas reinhardtii: 190000-200000 Da (gel filtration) [Iglesias 1987]
pH optimum in Chlamydomonas reinhardtii: 8.5-9 [Iglesias 1987]; 7.9 (activity assay) [Lebreton 2006]; 8-9 [Avilan 2012]
Temperature optimum in Chlamydomonas reinhardtii: 30 °C (activity assay) [Lebreton 2006]
Thermal stability in Chlamydomonas reinhardtii: 45 °C (inactivation above) [Iglesias 1987]
Storage in Chlamydomonas reinhardtii: 4°C, 25 mM Tris-HCl buffer, pH 7.5, 0.1 mM EDTA, 10 mM mercaptoethanol, at least 1 month [Iglesias 1987]
Cloning in Chlamydomonas reinhardtii: expressed in Escherichia coli BL21(DE3) cells [Erales 2011]
Purification in Chlamydomonas reinhardtii: recombinant and native GAPDH are purified to apparent homogeneity from Escherichia coli cells and Chlamydomonas reinhardtii, respectively [Lebreton 2006]; DEAE Trisacryl column chromatography [Erales 2011]
Names used in Chlamydomonas reinhardtii: GAPDH [Lebreton 2006, Erales 2011]; GAPDH (A4) [Lebreton 2006]; glyceraldehyde-3-phosphate dehydrogenase [Lebreton 2006]; NADPH-glyceraldehyde-3-phosphate dehydrogenase [Erales 2011]; NADPH-dependent GAPDH [Avilan 2012]

Protein in Clostridium acetobutylicum: ATCC 824 [Iddar 2002]; gapN (Q2HQR9) [Iddar 2005, Komati Reddy 2015]; studied in [Martinez 2008, Dong 2020]
Natural substrates and products in Clostridium acetobutylicum: D-glyceraldehyde 3-phosphate + NADP+ + H2O -> 3-phospho-D-glycerate + NADPH + H+ [Iddar 2005]; D-glyceraldehyde 3-phosphate + NADP+ + H2O -> 3-phospho-D-glycerate + NADPH + 2 H+ [Dong 2020]
Substrates and products in Clostridium acetobutylicum: D-glyceraldehyde-3-phosphate + NADP+ -> D-3-phosphoglycerate + NADPH [Iddar 2002]
Cofactors in Clostridium acetobutylicum: NADP+ (absolute specificity) [Iddar 2002]; NADPH [Iddar 2005]; NADP+ [Dong 2020]
Inhibitors (-) in Clostridium acetobutylicum: iodoacetamide (1 mM, 76% inhibition) [Iddar 2002]
KM in Clostridium acetobutylicum: 0.2 mM for NADP+ (pH 8.5, 25°C) [Iddar 2002]; 0.545 mM for D-Glyceraldehyde-3-phosphate (pH 8.5, 25°C) [Iddar 2002]
Specific activity in Clostridium acetobutylicum: 75 µmol/min/mg [Iddar 2002]; 0.013 µmol/min/mg [Iddar 2005]; 2 µmol/min/mg (purified recombinant enzyme, pH 8.5, 30°C) [Dong 2020]
Function in Clostridium acetobutylicum: metabolism (replacement of Escherichia coli GapA glyceraldehyde 3-phosphate dehydrogenase, EC 1.2.1.12 by Clostridium acetobutylicum GapC glyceraldehyde 3-phosphate dehydrogenase, EC 1.2.1.9 results in significant reduction of flux through the pentose phosphate pathway. Recombinant strains display increased NADPH availability, and consistently higher productivity than parent strains) [Martinez 2008]; physiological function (when endogenous phosphorylating NAD-dependent glyceraldehyde-3-phosphate dehydrogenase (GAPDH) of Corynebacterium glutamicum is replaced by nonphosphorylating NADP-dependent glyceraldehyde-3-phosphate dehydrogenase (GapN) from Clostridium acetobutylicum, this NADPH-generating glycolytic pathway does not allow for the growth of Corynebacterium glutamicum with glucose as the sole carbon source. Heterologous expression of udhA encoding soluble transhydrogenase from Escherichia coli partly restores growth) [Komati Reddy 2015]
Variants in Clostridium acetobutylicum: replacement of Escherichia coli GapA glyceraldehyde 3-phosphate dehydrogenase, EC 1.2.1.12 by Clostridium acetobutylicum GapC glyceraldehyde 3-phosphate dehydrogenase, EC 1.2.1.9 results in significant reduction of flux through the pentose phosphate pathway. Recombinant strains display increased NADPH availability, and consistently higher productivity than parent strains [Martinez 2008]
Subunits in Clostridium acetobutylicum: tetramer (4 * 50000, SDS-PAGE) [Iddar 2002]
Molecular weight in Clostridium acetobutylicum: 50000 Da (4 * 50000, SDS-PAGE) [Iddar 2002]; 204000 Da (non-denaturing PAGE) [Iddar 2002]; 49000 Da (determined by SDS-PAGE and immunodetection) [Iddar 2005]
pH optimum in Clostridium acetobutylicum: 8.2 [Iddar 2002]; 8.5 (activity assay) [Iddar 2005]; 8.5 (assay at) [Dong 2020]
Temperature optimum in Clostridium acetobutylicum: 65 °C [Iddar 2002]; 25 °C (activity assay) [Iddar 2005]; 30 °C (assay at) [Dong 2020]
pI in Clostridium acetobutylicum: 4.2 (chromatofocusing) [Iddar 2002]
Thermal stability in Clostridium acetobutylicum: 70 °C (10 min, inactivation above) [Iddar 2002]; 95 °C (10 min, complete inactivation) [Iddar 2002]
Cloning in Clostridium acetobutylicum: expression in Escherichia coli BL-21 [Iddar 2002]; gene gapC, recombinant expression in Escherichia coli strain BL21(DE3), subcloning in Escherichia coli strain JM109 [Dong 2020]
Purification in Clostridium acetobutylicum: recombinant enzyme [Iddar 2002]; cell-free extract preparation [Iddar 2005]
Names used in Clostridium acetobutylicum: nonphosphorylating NADP-dependent glyceraldehyde-3-phosphate dehydrogenase [Iddar 2002]; GAPDHN [Iddar 2005]; glyceraldehyde-3-phosphate dehydrogenase (NADP+) [Iddar 2005]; non phosphorylating glyceraldehyde-3-phosphate dehydrogenase [Iddar 2005]; CagapC [Dong 2020]; GAPC [Dong 2020]; NADP-dependent glyceraldehyde 3-phosphate dehydrogenase [Dong 2020]

Protein in Apium graveolens: celery [Rumpho 1983]; studied in [Iglesias 2002]
Substrates and products in Apium graveolens: D-glyceraldehyde-3-phosphate + 1,N6-ethenoadenine-nicotinamide dinucleotide phosphate -> D-3-phosphoglycerate + ? [Iglesias 2002]; D-glyceraldehyde-3-phosphate + 3-acetylpyridine-adenine dinucleotide phosphate -> D-3-phosphoglycerate + ? [Iglesias 2002]; D-glyceraldehyde-3-phosphate + beta-nicotinamide adenine dinucleotide 2',3'-cyclic monophosphate -> D-3-phosphoglycerate + ? [Iglesias 2002]; D-glyceraldehyde-3-phosphate + NADP+ -> D-3-phosphoglycerate + NADPH [Iglesias 2002]; D-glyceraldehyde-3-phosphate + nicotinamide-hypoxanthine dinucleotide phosphate -> D-3-phosphoglycerate + ? [Iglesias 2002]
Cofactors in Apium graveolens: NADP+ [Rumpho 1983, Iglesias 2002]; 1,N6-ethenoadenine-nicotinamide dinucleotide phosphate [Iglesias 2002]; 3-acetylpyridine-adenine dinucleotide phosphate [Iglesias 2002]; beta-nicotinamide adenine dinucleotide 2',3'-cyclic monophosphate [Iglesias 2002]; nicotinamide-hypoxanthine dinucleotide phosphate [Iglesias 2002]
Inhibitors (-) in Apium graveolens: 3-aminopyridine (competitive) [Iglesias 2002]; beta-Glycerophosphate (competitive) [Iglesias 2002]; D-3-phosphoglycerate (competitive) [Iglesias 2002]; DL-alpha-glycerophosphate (competitive) [Iglesias 2002]; DL-glyceraldehyde (competitive) [Iglesias 2002]; L-alpha-glycerophosphate (competitive) [Iglesias 2002]; L-Glyceraldehyde 3-phosphate (competitive below 0.04 mM, non-competitive above 0.075 mM) [Iglesias 2002]; Thionicotinamide (competitive) [Iglesias 2002]
Ki in Apium graveolens: 0.00034 mM for Thionicotinamide [Iglesias 2002]; 0.00045 mM for 3-aminopyridine [Iglesias 2002]; 0.0055 mM for L-Glyceraldehyde 3-phosphate (competitive below 0.04 mM) [Iglesias 2002]; 0.037 mM for L-Glyceraldehyde 3-phosphate (noncompetitive above 0.075 mM) [Iglesias 2002]; 0.339 mM for beta-Glycerophosphate [Iglesias 2002]; 0.45 mM for DL-alpha-glycerophosphate [Iglesias 2002]; 0.525 mM for D-3-phosphoglycerate [Iglesias 2002]; 0.94 mM for L-alpha-glycerophosphate [Iglesias 2002]; 1.05 mM for DL-glyceraldehyde [Iglesias 2002]
KM in Apium graveolens: 0.007 mM for NADP+ [Iglesias 2002]; 0.016 mM for 3-acetylpyridine-adenine dinucleotide phosphate [Iglesias 2002]; 0.033 mM for nicotinamide-hypoxanthine dinucleotide phosphate [Iglesias 2002]; 0.04 mM for 1,N6-ethenoadenine-nicotinamide dinucleotide phosphate [Iglesias 2002]; 0.08 mM for beta-nicotinamide adenine dinucleotide 2',3'-cyclic monophosphate [Iglesias 2002]
Localisation in Apium graveolens: cytosol [Rumpho 1983]
Source tissue in Apium graveolens: leaf [Rumpho 1983, Iglesias 2002]
Names used in Apium graveolens: GAPN [Iglesias 2002]; non-phosphorylating glyceraldehyde-3-phosphate dehydrogenase [Iglesias 2002]

Protein in Streptococcus equinus: gapN (Q3C1A6) (gapN (Q3C1A6): Streptococcus bovis gapN, sequence of gapN gene of S. mutans and S. pyogenes used for PCR primer design, Q59931, Q99Z67) [Asanuma 2006]
Natural substrates and products in Streptococcus equinus: D-glyceraldehyde 3-phosphate + NADP+ + H2O -> 3-phospho-D-glycerate + NADPH + H+ [Asanuma 2006]; D-glyceraldehyde 3-phosphate + NADP+ + H2O => 3-phospho-D-glycerate + NADPH + H+ [Asanuma 2006]
Cofactors in Streptococcus equinus: NADPH [Asanuma 2006]
Activators (+) in Streptococcus equinus: gapN transcription is enhanced by the catabolite control protein A, CcpA [Asanuma 2006]
Specific activity in Streptococcus equinus: 0.001 µmol/min/mg (growth stage: growth cessation, microM NADP+ reduced min-1 (mg of cell-N)-1) [Asanuma 2006]; 0.008 µmol/min/mg (growth stage: just before the cessation of growth, microM NADP+ reduced min-1 (mg of cell-N)-1) [Asanuma 2006]; 0.011 µmol/min/mg (growth stage: later log growth, microM NADP+ reduced min-1 (mg of cell-N)-1) [Asanuma 2006]; 0.014 µmol/min/mg (strain 12U1-ccpA-, energy substrate glucose, microM NADP+ reduced min-1 (mg of cell-N)-1) [Asanuma 2006]; 0.014 µmol/min/mg (strain 12U1-ccpA-, energy substrate glucose, microM NADP+ reduced min-1 (mg of cellular nitrogen)-1) [Asanuma 2006]; 0.015 µmol/min/mg (strain 12U1-ccpA-, energy substrate lactose, microM NADP+ reduced min-1 (mg of cell-N)-1) [Asanuma 2006]; 0.015 µmol/min/mg (strain 12U1-ccpA-, energy substrate lactose, microM NADP+ reduced min-1 (mg of cellular nitrogen)-1) [Asanuma 2006]; 0.016 µmol/min/mg (strain 12U1, energy substrate lactose, microM NADP+ reduced min-1 (mg of cell-N)-1) [Asanuma 2006]; 0.016 µmol/min/mg (strain 12U1, energy substrate lactose, microM NADP+ reduced min-1 (mg of cellular nitrogen)-1) [Asanuma 2006]; 0.028 µmol/min/mg (strain 12IU1p, energy substrate glucose, microM NADP+ reduced min-1 (mg of cellular nitrogen)-1) [Asanuma 2006]; 0.028 µmol/min/mg (strain 12U1p, microM NADP+ reduced min-1 (mg of cell-N)-1) [Asanuma 2006]; 0.032 µmol/min/mg (growth stage: middle log growth, microM NADP+ reduced min-1 (mg of cell-N)-1) [Asanuma 2006]; 0.033 µmol/min/mg (strain 12U1, energy substrate glucose, microM NADP+ reduced min-1 (mg of cell-N)-1) [Asanuma 2006]; 0.033 µmol/min/mg (strain 12U1, energy substrate glucose, microM NADP+ reduced min-1 (mg of cellular nitrogen)-1) [Asanuma 2006]; 0.039 µmol/min/mg (recombinant GAPN overexpression strain 12U1gapN-1, energy substrate glucose, microM NADP+ reduced min-1 (mg of cellular nitrogen)-1) [Asanuma 2006]; 0.039 µmol/min/mg (strain 12U1gapN-1, microM NADP+ reduced min-1 (mg of cell-N)-1) [Asanuma 2006]; 0.065 µmol/min/mg (recombinant GAPN overexpression strain 12U1gapN-2, energy substrate glucose, microM NADP+ reduced min-1 (mg of cellular nitrogen)-1) [Asanuma 2006]; 0.065 µmol/min/mg (strain 12U1gapN-2, microM NADP+ reduced min-1 (mg of cell-N)-1) [Asanuma 2006]
Molecular weight in Streptococcus equinus: 51100 Da [Asanuma 2006]
pH optimum in Streptococcus equinus: 8.3 (activity assay) [Asanuma 2006]; 8.5 (optimal pH for Streptococcus bovis GAPN) [Asanuma 2006]
Temperature optimum in Streptococcus equinus: 22 °C (activity assay at room temperature) [Asanuma 2006]; 23 °C (activity assay at room temperature) [Asanuma 2006]; 60 °C [Asanuma 2006]; 60 °C (optimal temperature for Streptococcus bovis GAPN) [Asanuma 2006]
pI in Streptococcus equinus: 5.12 [Asanuma 2006]
Cloning in Streptococcus equinus: EcoRI-digested genomic DNA into plasmid pUC18 for sequencing of gapN, into an expression vector for recombinant production of the enzyme in Escherichia coli [Asanuma 2006]; for expression in Escherichia coli [Asanuma 2006]
Names used in Streptococcus equinus: GAPN [Asanuma 2006]; glyceraldehyde-3-phosphate dehydrogenase [Asanuma 2006]; glyceraldehyde-3-phosphate dehydrogenase (NADP+) [Asanuma 2006]

Protein in Triticum aestivum: GAPN (Q8LK61) [Bustos 2002]; studied in [Bustos 2003, Bustos 2008]
Substrates and products in Triticum aestivum: D-glyceraldehyde-3-phosphate + NADP+ -> D-3-phosphoglycerate + NADPH [Bustos 2002, Bustos 2003]; D-glyceraldehyde 3-phosphate + NADP+ + H2O => 3-phospho-D-glycerate + NADPH + H+ [Bustos 2008]
Cofactors in Triticum aestivum: NADP+ [Bustos 2002, Bustos 2003, Bustos 2008]
Metals and ions in Triticum aestivum: MgCl2 (phosphorylated enzyme present in heterotrophic cells is activated up to 3fold, no effect with the non-phosphorylated enzyme from leaves. MgCl2 disrupts the interaction between the enzyme and a 14-3-3 regulatory protein) [Bustos 2003]
Activators (+) in Triticum aestivum: methyl viologen (the specific activity of the enzyme increases up to 2fold after oxidative conditions imposed by methylviologen, expression of NP-Ga3PDHase in plants is induced by high treatments with methyl viologen) [Bustos 2008]
Inhibitors (-) in Triticum aestivum: ATP (after interaction with the 14-3-3 regulatory protein the phosphorylated enzyme exhibits higher sensitivity to inhibition) [Bustos 2003]; diphosphate (after interaction with the 14-3-3 regulatory protein the phosphorylated enzyme exhibits higher sensitivity to inhibition) [Bustos 2003]; Diamide (sensitive to inactivation by diamide, inactivation is protected by D-glyceraldehyde 3-phosphate (with no effect by NADP+) and it is completely reversed by 2-mercaptoethanol) [Bustos 2008]; H2O2 (72% residual activity at 1 mM H2O2) [Bustos 2008]; Mg2+ (near 75% of the activity is lost when 5 mM Mg2+ is included in the incubation medium) [Bustos 2008]
KM in Triticum aestivum: 0.034 mM for NADP+ (enzyme from leaf before treatment with alkaline phosphatase) [Bustos 2002]; 0.04 mM for NADP+ (enzyme from endosperm before treatment with alkaline phosphatase) [Bustos 2002]; 0.04 mM for NADP+ (enzyme from leaf after treatment with alkaline phosphatase) [Bustos 2002]; 0.06 mM for NADP+ (enzyme from endosperm after treatment with alkaline phosphatase) [Bustos 2002]; 0.101 mM for D-Glyceraldehyde-3-phosphate (enzyme from leaf before or after treatment with alkaline phosphatase) [Bustos 2002]; 0.118 mM for D-Glyceraldehyde-3-phosphate (enzyme from endosperm before or after treatment with alkaline phosphatase) [Bustos 2002]
Localisation in Triticum aestivum: cytosol [Bustos 2002, Bustos 2008]; cytoplasm [Bustos 2003]
Source tissue in Triticum aestivum: endosperm [Bustos 2002, Bustos 2003]; heterotrophic cell [Bustos 2002, Bustos 2003]; leaf [Bustos 2002]; shoot [Bustos 2002]; seedling [Bustos 2008]
Post-translational modification in Triticum aestivum: phosphoprotein (reversible phosphorylation can regulate NADPH production in the cytosol of heterotrophic plant cells, the phosphorylated enzyme form has similar affinity for substrate but significant lower maximal velocity) [Bustos 2002]
Molecular weight in Triticum aestivum: 240000 Da (native enzyme independent of phosphorylation state, gel filtration) [Bustos 2002]
Oxidation stability in Triticum aestivum: a relative stability of NP-Ga3PDHase mainly accounts for the increase in specific activity observed in treatments with low and medium levels (up to 0.01 mM) of methyl viologen [Bustos 2008]
Purification in Triticum aestivum: partial purification [Bustos 2008]
Names used in Triticum aestivum: non-phosphorylating glyceraldehyde-3-phosphate dehydrogenase [Bustos 2002, Bustos 2003, Bustos 2008]; GAPN [Bustos 2003]; NP-Ga3PDHase [Bustos 2008]

Protein in Arabidopsis thaliana: studied in [Rius 2006, Piattoni 2013]; ALDH11A3 (Q1WIQ6) [Corpas 2021]
Natural substrates and products in Arabidopsis thaliana: D-glyceraldehyde 3-phosphate + NADP+ + H2O -> 3-phospho-D-glycerate + NADPH + H+ [Rius 2006, Piattoni 2013]; D-glyceraldehyde 3-phosphate + H2O + NADP+ -> (2R)-3-phosphoglycerate + NADPH + 2 H+ [Corpas 2021]
Cofactors in Arabidopsis thaliana: NADPH [Rius 2006]; NADP+ [Piattoni 2013, Corpas 2021]
Activators (+) in Arabidopsis thaliana: NaHS (the presence of NaHS in leaf extract shows an activity increase of 60% which is reversed by DTT) [Corpas 2021]
Inhibitors (-) in Arabidopsis thaliana: Diamide (the inhibition with diamide is reversed by addition of dithiothreitol) [Piattoni 2013]; GSSG [Piattoni 2013]; sodium nitroprusside [Piattoni 2013]; SIN-1 (causes Tyr nitration which causes inhibition of activity, a mass spectrometric analysis identifies Tyr318 as the best candidate) [Corpas 2021]
Ki in Arabidopsis thaliana: 0.6 mM for sodium nitroprusside (pH and temperature not specified in the publication) [Piattoni 2013]; 2.5 mM for GSSG (pH and temperature not specified in the publication) [Piattoni 2013]
Specific activity in Arabidopsis thaliana: 0 for mutant np-gapdh, deficient in NP-GAPDH expression [Rius 2006]; 0.015 µmol/min/mg (wild-type) [Rius 2006]
Localisation in Arabidopsis thaliana: cytosol [Rius 2006, Corpas 2021]
Source tissue in Arabidopsis thaliana: leaf [Corpas 2021]
Subunits in Arabidopsis thaliana: x * 53100, about, sequence calculation [Corpas 2021]
pH optimum in Arabidopsis thaliana: 8.5 (activity assay) [Rius 2006]
Temperature optimum in Arabidopsis thaliana: 30 °C (activity assay) [Rius 2006]
pI in Arabidopsis thaliana: 6.23 (sequence calculation) [Corpas 2021]
Oxidation stability in Arabidopsis thaliana: the enzyme is oxidized to about 40% residual activity with 1 mM H2O2 during 1 h. The recovery of enzyme activity by thioredoxin-h takes place independently of the inactivation degree reached by oxidation [Piattoni 2013]
Names used in Arabidopsis thaliana: glyceraldehyde-3-phosphate dehydrogenase (NADP+) [Rius 2006]; non-phosphorylating glyceraldehyde-3-phosphate dehydrogenase [Rius 2006]; NP-GAPDH [Rius 2006]; non-phosphorylating NADP+-dependent Ga3PDHase [Piattoni 2013]; NP-Ga3PDHase [Piattoni 2013]; ALDH11A3 [Corpas 2021]; At2g24270 [Corpas 2021]; NADP-ALDH11A3 [Corpas 2021]; NADP-dependent ALDH11A3 [Corpas 2021]; NADP-dependent glyceraldehyde-3-phosphate dehydrogenase [Corpas 2021]

References:
[Rumpho 1983] Rumpho, M.E.; Edwards, G.E.; Loescher, W.H. A pathway for photosynthetic carbon flow to mannitol in celery leaves (1983), Plant Physiol., 73, 869-873.
[Iglesias 1987] Iglesias, A.A.; Serrano, A.; Guerrro, M.G.; Losada, M. Purification and properties of NADP-dependent non-phosphorylating glyceraldehyde-3-phosphate dehydrogenase from the green algae Chlamydomonas reinhardtii (1987), Biochim. Biophys. Acta, 925, 1-10.
[Bustos 2002] Bustos, D.M.; Iglesias, A.A. Non-phosphorylating glyceraldehyde-3-phosphate dehydrogenase is post-translationally phosphorylated in heterotrophic cells of wheat (Triticum aestivum) (2002), FEBS Lett., 530, 169-173.
[Bustos 2003] Bustos, D.M.; Iglesias, A.A. Phosphorylated non-phosphorylating glyceraldehyde-3-phosphate dehydrogenase from heterotrophic cells of wheat interacts with 14-3-3 proteins (2003), Plant Physiol., 133, 2081-2088.
[Iglesias 2002] Iglesias, A.A.; Vicario, L.R.; Gomez-Casati, D.F.; Sesma, J.I.; Gomez-Casati, M.E.; Bustos, D.M.; Podesta, F.E. On the interaction of substrate analogues with non-phosphorylating glyceraldehyde-3-phosphate dehydrogenase from celery leaves (2002), Plant Sci., 162, 689-696.
[Iddar 2002] Iddar, A.; Valverde, F.; Serrano, A.; Soukri, A. Expression, purification, and characterization of recombinant nonphosphorylating NADP-dependent glyceraldehyde-3-phosphate dehydrogenase from Clostridium acetobutylicum (2002), Protein Expr. Purif., 25, 519-526.
[Lebreton 2006] Lebreton, S.; Andreescu, S.; Graciet, E.; Gontero, B. Mapping of the interaction site of CP12 with glyceraldehyde-3-phosphate dehydrogenase from Chlamydomonas reinhardtii. Functional consequences for glyceraldehyde-3-phosphate dehydrogenase (2006), FEBS J., 273, 3358-3369.
[Asanuma 2006] Asanuma, N.; Hino, T. Presence of NADP+-specific glyceraldehyde-3-phosphate dehydrogenase and CcpA-dependent transcription of its gene in the ruminal bacterium Streptococcus bovis (2006), FEMS Microbiol. Lett., 257, 17-23.
[Iddar 2005] Iddar, A.; Valverde, F.; Assobhei, O.; Serrano, A.; Soukri, A. Widespread occurrence of non-phosphorylating glyceraldehyde-3-phosphate dehydrogenase among gram-positive bacteria (2005), Int. Microbiol., 8, 251-258.
[Rius 2006] Rius, S.P.; Casati, P.; Iglesias, A.A.; Gomez-Casati, D.F. Characterization of an Arabidopsis thaliana mutant lacking a cytosolic non-phosphorylating glyceraldehyde-3-phosphate dehydrogenase (2006), Plant Mol. Biol., 61, 945-957.
[Ettema 2007] Ettema, T.J.; Ahmed, H.; Geerling, A.C.; van der Oost, J.; Siebers, B. The non-phosphorylating glyceraldehyde-3-phosphate dehydrogenase (GAPN) of Sulfolobus solfataricus: a key-enzyme of the semi-phosphorylative branch of the Entner-Doudoroff pathway. (2007), Extremophiles, 12, 75-88.
[Bustos 2008] Bustos, D.M.; Bustamante, C.A.; Iglesias, A.A. Involvement of non-phosphorylating glyceraldehyde-3-phosphate dehydrogenase in response to oxidative stress (2008), J. Plant Physiol., 165, 456-461.
[Martinez 2008] Martinez, I.; Zhu, J.; Lin, H.; Bennett, G.N.; San, K.Y. Replacing Escherichia coli NAD-dependent glyceraldehyde 3-phosphate dehydrogenase (GAPDH) with a NADP-dependent enzyme from Clostridium acetobutylicum facilitates NADPH dependent pathways (2008), Metab. Eng., 10, 352-359.
[Erales 2011] Erales, J.; Mekhalfi, M.; Woudstra, M.; Gontero, B. Molecular mechanism of NADPH-glyceraldehyde-3-phosphate dehydrogenase regulation through the C-terminus of CP12 in Chlamydomonas reinhardtii (2011), Biochemistry, 50, 2881-2888.
[Ito 2014] Ito, F.; Miyake, M.; Fushinobu, S.; Nakamura, S.; Shimizu, K.; Wakagi, T. Engineering the allosteric properties of archaeal non-phosphorylating glyceraldehyde-3-phosphate dehydrogenases (2014), Biochim. Biophys. Acta, 1844, 759-766.
[Avilan 2012] Avilan, L.; Maberly, S.; Mekhalfi, M.; Plateau, J.; Puppo, C.; Gontero, B. Regulation of glyceraldehyde-3-phosphate dehydrogenase in the eustigmatophyte Pseudocharaciopsis ovalis is intermediate between a chlorophyte and a diatom (2012), Eur. J. Phycol., 47, 207-215.
[Piattoni 2013] Piattoni, C.V.; Guerrero, S.A.; Iglesias, A.A. A differential redox regulation of the pathways metabolizing glyceraldehyde-3-phosphate tunes the production of reducing power in the cytosol of plant cells (2013), Int. J. Mol. Sci., 14, 8073-8092.
[Komati Reddy 2015] Komati Reddy, G.; Lindner, S.N.; Wendisch, V.F. Metabolic engineering of an ATP-neutral Embden-Meyerhof-Parnas pathway in Corynebacterium glutamicum: growth restoration by an adaptive point mutation in NADH dehydrogenase (2015), Appl. Environ. Microbiol., 81, 1996-2005.
[Corpas 2021] Corpas, F.J.; Gonzalez-Gordo, S.; Palma, J.M. Nitric oxide and hydrogen sulfide modulate the NADPH-generating enzymatic system in higher plants (2021), J. Exp. Bot., 72, 830-847 .
[Dong 2020] Dong, J.; Kan, B.; Liu, H.; Zhan, M.; Wang, S.; Xu, G.; Han, R.; Ni, Y. CRISPR-Cpf1-assisted engineering of Corynebacterium glutamicum SNK118 for enhanced L-ornithine production by NADP-dependent glyceraldehyde-3-phosphate dehydrogenase and NADH-dependent glutamate dehydrogenase (2020), Appl. Biochem. Biotechnol., 191, 955-967 .